Organism: Escherichia coli (strain K12 / MC4100 / BW2952)

Member: 4-hydroxybenzoate octaprenyltransferase, gene ubiA (BWG_3753), UniProt C5A133, EC 2.5.1.39
  all-trans-octaprenyl diphosphate + 4-hydroxybenzoate = 4-hydroxy-3-(all-trans-octaprenyl)benzoate + diphosphate [RHEA:27782]
  Cofactors: Mg(2+)
  Location: Cell inner membrane; Multi-pass membrane protein
  Function: Catalyzes the prenylation of para-hydroxybenzoate (PHB) with an all-trans polyprenyl group. Mediates the second step in the final reaction sequence of ubiquinone-8 (UQ-8) biosynthesis, which is the condensation of the polyisoprenoid side chain with PHB, generating the first membrane-bound Q intermediate 3-octaprenyl-4-hydroxybenzoate.
  Evidence for the pathway: by sequence model
Member: Chorismate pyruvate-lyase, gene ubiC (BWG_3752), UniProt C5A132, EC 4.1.3.40
  chorismate = 4-hydroxybenzoate + pyruvate [RHEA:16505]
  Location: Cytoplasm
  Evidence for the pathway: by sequence model
Member: Ubiquinone/menaquinone biosynthesis C-methyltransferase UbiE, gene ubiE (BWG_3511), UniProt C5A009, EC 2.1.1.163, 2.1.1.201
  a 2-demethylmenaquinol + S-adenosyl-L-methionine = a menaquinol + S-adenosyl-L-homocysteine + H(+) [RHEA:42640]
  a 2-methoxy-6-(all-trans-polyprenyl)benzene-1,4-diol + S-adenosyl-L-methionine = a 5-methoxy-2-methyl-3-(all-trans-polyprenyl)benzene-1,4-diol + S-adenosyl-L-homocysteine + H(+) [RHEA:28286]
  Evidence for the pathway: by sequence model
Member: Ubiquinone biosynthesis O-methyltransferase, gene ubiG (BWG_2004), UniProt C4ZU73, EC 2.1.1.222, 2.1.1.64
  a 3-demethylubiquinol + S-adenosyl-L-methionine = a ubiquinol + S-adenosyl-L-homocysteine + H(+) [RHEA:44380]
  a 3-(all-trans-polyprenyl)benzene-1,2-diol + S-adenosyl-L-methionine = a 2-methoxy-6-(all-trans-polyprenyl)phenol + S-adenosyl-L-homocysteine + H(+) [RHEA:31411]
  Evidence for the pathway: by sequence model
Regulator: Probable protein kinase UbiB, gene ubiB (BWG_3513), UniProt C5A011, EC 2.7.-.-
  Location: Cell inner membrane; Multi-pass membrane protein
  Function: Is probably a protein kinase regulator of UbiI activity which is involved in aerobic coenzyme Q (ubiquinone) biosynthesis.

Pathway: ubiquinone biosynthesis (cofactor biosynthesis) in Escherichia coli (strain K12 / MC4100 / BW2952).
